OR51M1 (olfactory receptor, family 51, subfamily M, member 1)
Signalling relations curated in SPIKE. Organism: Homo sapiens.

Member of: Olfactory receptors-F51 (family)